Kinetic measurements of one enzymatic reaction
Pseudomonas reinekei: carboxymethylenebutenolidase (EC 3.1.1.45). Source: New bacterial pathway for 4- and 5-chlorosalicylate degradation via 4-chlorocatechol and maleylacetate in Pseudomonas sp. strain MT1 (PMID 14617643).
  - forward direction; rate law Michaelis-Menten; pH 7.5, 25 °C; kcat 1633 ± 36.67 s^-1, Km(4-Fluoromuconolactone) 0.0012 ± 2e-05 M, kcat/Km(4-Fluoromuconolactone) 1.367e+06 M^-1 s^-1

Reaction: H2O + 4-Fluoromuconolactone <-> 2-Maleylacetate + HF (SABIO-RK)
Pathways: Fluorobenzoate degradation; Metabolic pathways; Microbial metabolism in diverse environments
KEGG Reaction: R08121
MetaNetX Reaction: MNXR111700